Pathway: L-threonine biosynthesis
Organism: Vibrio vulnificus (strain YJ016)

Class: Amino-acid biosynthesis

Sub-pathway: L-threonine from L-aspartate
Step 4 of 5: Homoserine kinase, gene thrB (VV0651), UniProt Q7MNR4, EC 2.7.1.39
  L-homoserine + ATP = O-phospho-L-homoserine + ADP + H(+) [RHEA:13985]
  Location: Cytoplasm
  Evidence for the pathway: by sequence model
